Pathway: IMP biosynthesis via salvage pathway
Organism: Methanococcus aeolicus (strain ATCC BAA-1280 / DSM 17508 / OCM 812 / Nankai-3)

Class: Purine metabolism

Sub-pathway: IMP from hypoxanthine
Step 1 of 1: Hypoxanthine/guanine phosphoribosyltransferase, gene hpt (Maeo_1496), UniProt A6UX50, EC 2.4.2.8
  IMP + diphosphate = hypoxanthine + 5-phospho-alpha-D-ribose 1-diphosphate [RHEA:17973]
  GMP + diphosphate = guanine + 5-phospho-alpha-D-ribose 1-diphosphate [RHEA:25424]
  Location: Cytoplasm
  Function: Catalyzes a salvage reaction resulting in the formation of IMP that is energically less costly than de novo synthesis.
  Evidence for the pathway: by sequence model
